Organism: Mus musculus

Receptors in cell-cell communication lists:
- Thy1 (Thy-1 membrane glycoprotein): listed by ConnectomeDB2025; inferred from the human pair; PMID 29212879

Ligand: Itgb3
Protein name: Integrin beta-3